Pathway: pyridoxal 5'-phosphate salvage
Organism: Bradyrhizobium sp. (strain ORS 278)

Class: Cofactor metabolism

Sub-pathway: pyridoxal 5'-phosphate from pyridoxamine 5'-phosphate
Step 1 of 1: Pyridoxine/pyridoxamine 5'-phosphate oxidase, gene pdxH (BRADO2146), UniProt A4YQ21, EC 1.4.3.5
  pyridoxamine 5'-phosphate + O2 + H2O = pyridoxal 5'-phosphate + H2O2 + NH4(+) [RHEA:15817]
  pyridoxine 5'-phosphate + O2 = pyridoxal 5'-phosphate + H2O2 [RHEA:15149]
  Cofactors: FMN
  Evidence for the pathway: by sequence model

Sub-pathway: pyridoxal 5'-phosphate from pyridoxine 5'-phosphate
Step 1 of 1: Pyridoxine/pyridoxamine 5'-phosphate oxidase, gene pdxH (BRADO2146), UniProt A4YQ21, EC 1.4.3.5
  pyridoxamine 5'-phosphate + O2 + H2O = pyridoxal 5'-phosphate + H2O2 + NH4(+) [RHEA:15817]
  pyridoxine 5'-phosphate + O2 = pyridoxal 5'-phosphate + H2O2 [RHEA:15149]
  Cofactors: FMN
  Function: Catalyzes the oxidation of either pyridoxine 5'-phosphate (PNP) or pyridoxamine 5'-phosphate (PMP) into pyridoxal 5'-phosphate (PLP).
  Evidence for the pathway: by sequence model
